# SPRR2A
Organism: Homo sapiens
Identifier: P35326
Protein name: Small proline-rich protein 2A

Regulation collected from pathway and interaction resources:
- ELF3 (ETS-related transcription factor Elf-3) induces transcription of SPRR2A [ARACNe-GTEx, ExTRI, GEREDB, SIGNOR, TRRUST, DoRothEA confidence A; PMID 10773884, 9234700]
- POU2F3 (POU domain, class 2, transcription factor 3) induces transcription of SPRR2A [ExTRI, GOA, RegNetwork, TRED, TRRUST, DoRothEA confidence A; PMID 12624109, 8816448]
- NKX3-1 (Homeobox protein Nkx-3.1) represses transcription of SPRR2A [GOA; PMID 19597465]
- STAT5A (Signal transducer and activator of transcription 5A) induces transcription of SPRR2A [TFactS; PMID 16293640]
- STAT5B (Signal transducer and activator of transcription 5B) induces transcription of SPRR2A [TFactS; PMID 16293640]
- Binding partners, no direction known: ABL1 [Lit-BM-17, SPIKE; PMID 18155796]; CRK [Lit-BM-17, SPIKE; PMID 18155796]; CTTN [Lit-BM-17, SPIKE; PMID 18155796]; DLG4 [Lit-BM-17, SPIKE; PMID 18155796]; HCK [Lit-BM-17, SPIKE; PMID 18155796]; ITK [Lit-BM-17, SPIKE; PMID 18155796]; SRC [IntAct, Lit-BM-17, SPIKE; PMID 18155796]; YES1 [Lit-BM-17, SPIKE; PMID 18155796]

Intercellular roles and location: ecm, intracellular, secreted